Immune-related autophagy functions
Inflammatory Bowel Disease at the Intersection of Autophagy and Immunity: Insights from Human Genetics. Natalia Nedelsky, et al. Molecular Genetics of Inflammatory Bowel Disease. 2019 Sep 23 :305-328. PMC7120249, F1

Immune-related autophagy functions. (a) Paneth cells from CD patients expressing the CD-associated ATG16L1 T300A allele, as well as mice expressing a hypomorphic allele of Atg16l1 (Atg16l1HM), show altered granule morphology, suggesting a role for autophagy in secretion of antimicrobial peptides. Another role for autophagy in secretion is suggested by observations in macrophages, in which secretion of active IL-1β (as well as active IL-18, not shown) upon LPS stimulation is regulated by autophagy at two levels. In this pathway, loss of ATG16L1 expression is associated with increased cytokine secretion. (b) Autophagy can also act as a sensor for bacterial products. In dendritic cells, activation of NOD2 by MDP induces autophagy that leads to MHC class II antigen presentation. This pathway appears to be altered in the context of CD-associated SNPs in ATG16L1 and NOD2. (c) Autophagy plays a role in targeting bacteria and bacterial products for degradation/killing. In one pathway, observed in primary blood mononuclear cells, activation of NOD2 by MDP induces autophagy that leads to production of pro-IL-1β and secretion of active IL-1β. The CD-associated variant ATG16L1 T300A is associated with increased amounts of active IL-1β upon MDP stimulation. Autophagy can also directly degrade bacteria. In epithelial cells, bacteria become ubiquitinated and targeted for autophagic degradation in a process that requires the CD-associated genes ATG16L1 and IRGM

Candidate Homo sapiens genes, from OCR of the figure and alias matching: TLR4, NOD2, ATG16L1, IL1B, IRGM
